MetaCyc pathway: 4-chlorobenzoate degradation

4 reactions in ModelSEED biochemistry, ordered through shared intermediates.

1. rxn02764 | 4-chlorobenzoate:CoA ligase | ATP + CoA + 4-Chlorobenzoate <=> PPi + AMP + 4-Chlorobenzoyl-CoA | EC 6.2.1.33
2. rxn06588 | 4-Chlorobenzoyl CoA chlorohydrolase | H2O + 4-Chlorobenzoyl-CoA <=> H+ + Cl- + 4-Hydroxybenzoyl-CoA | EC 3.8.1.7
3. rxn00965 | 4-Hydroxybenzoyl-CoA hydrolase | H2O + 4-Hydroxybenzoyl-CoA => CoA + H+ + 4-Hydroxybenzoate | EC 3.1.2.23; dG'0 -8.0 +/- 0.4 kcal/mol (eQuilibrator)
4. rxn00962 | 4-hydroxybenzoate,NADPH:oxygen oxidoreductase (3-hydroxylating) | NADPH + O2 + H+ + 4-Hydroxybenzoate => H2O + NADP + Protocatechuate | EC 1.14.13.2, 1.14.13.33

Classes: Chlorobenzoate Degradation; Chloroaromatic Compound Degradation; Chlorinated Compound Degradation; Aromatic Compound Degradation; Degradation/Utilization/Assimilation